Organism: Saccharomyces cerevisiae S288C
Location: Mitochondrion inner membrane
General function: Involved in cytochrome-c oxidase activity

## Gene Ontology
Component: cell part; envelope; organelle envelope; mitochondrial envelope
Function: catalytic activity; oxidoreductase activity; heme-copper terminal oxidase activity; cytochrome-c oxidase activity

## References
PMID 6098449, PMID 9046087, PMID 9169869, PMID 17244705, PMID 3033605, PMID 6327686, PMID 7851399, PMID 17761666, PMID 11470436

Protein: Cytochrome c oxidase subunit 4, mitochondrial (COX4, YGL187C, UniProt P04037); also called Cytochrome c oxidase polypeptide IV